Action mechanism by gallic acid and rutin on mitochondrial functions in C2C12 myotubes
Rutin and Gallic Acid Regulates Mitochondrial Functions via the SIRT1 Pathway in C2C12 Myotubes. Wei-Tang Chang, et al. Antioxidants (Basel). 2021 Feb;10(2):286. PMC7918168, F6

Schematic representation of action mechanism by gallic acid and rutin on mitochondrial functions in C2C12 myotubes. Improvement of functions of the mitochondrial network will result in increased exercise performance. The mitochondria in skeletal muscle are dynamically balanced. By enhancing the performance of genes, such as mitochondrial synthesis, fusion/fission, and mitochondrial autophagy, it can enhance mitochondrial function and improve metabolic dysfunction diseases. Gallic acid and rutin are the most potent activators of mitochondrial function, which is mediated through SIRT1 pathway. The results show that it has the best performance in enhancing the mitochondrial function of C2C12 myotube cells (mitochondrial DNA content, mitochondrial number, enzyme activities, and ATP content). It can further promote the downstream molecular mechanisms of mitochondrial biosynthesis genes (PGC-1α, NRF1, ERRα, and TFAM), mitochondrial oxidative phosphorylation (NDUFB3, SDHB, UQCRC1, COX5b, and ATP5 l), oxidized muscle fibers (MyHC I and MyHC IIa), fusion/fission (Mfn1, Mfn2, OPA1, DRP1, and Fis1), and mitochondrial autophagy (Atg5, Atg7, Beclin, Bnip3, LC3II, Mul1, and p62) gene expressions to improve skeletal muscle endurance. Therefore, gallic acid and rutin may be beneficial against exercise performance and anti-fatigue action.

Text mining of the figure suggests these Homo sapiens genes: MFN1, MFN2, FIS1, OPA1, NRF1, ATG5, ATG7, MUL1, TFAM, NDUFB3, SDHB
